# Intraflagellar transport complex A

Organism: Homo sapiens
Source: CORUM
Cell line: telomerase immortalized hTERT RPE-1 cells
Purification: tandem affinity purification
Reference: PMID 20889716

Soluble and membrane proteins are transported along the primary cilium by the IFT machinery. IFT is highly conserved and is required for the assembly of cilia. It is formed of two multisubunit complexes: IFT-A and IFT-B (PMID: 28624967).Ciliogenesis and cilia-mediated signaling both require the function of the intraflagellar transport system (PMID: 35740972).

Subunits (5):
- TTC21B (tetratricopeptide repeat domain 21B): Tetratricopeptide repeat protein 21B
- IFT122 (intraflagellar transport 122): Intraflagellar transport protein 122 homolog
- WDR35 (WD repeat domain 35): WD repeat-containing protein 35
- IFT140 (intraflagellar transport 140): Intraflagellar transport protein 140 homolog
- WDR19 (WD repeat domain 19): WD repeat-containing protein 19

Synonyms: IFT-A complex
Functions: cilium; smoothened signaling pathway; intraciliary retrograde transport; intraciliary transport; cilium assembly
